Relations of Homo sapiens APELA in Comparative Toxicogenomics Database, through Pathway Commons

APELA is affected by 17beta-estradiol [PMID 31614463]; aflatoxin M1 [PMID 30928695]; belinostat [PMID 26272509]; entinostat [PMID 26272509]; ethanol [PMID 28986285]; geldanamycin [PMID 26705709]; methylmercury chloride [PMID 28001369]; p-chloromercuribenzoic acid [PMID 26272509]; panobinostat [PMID 26272509]; tebuconazole [PMID 30458266]; trichostatin A [PMID 26272509, 26705709]; triclosan [PMID 29596926, 30510588]; valproic acid [PMID 25979313, 26272509, 28001369]; vorinostat [PMID 26272509].